Ligand: endothelin 2 (EDN2)
Organism: Homo sapiens

Receptors in cell-cell communication lists:
EDNRA (Endothelin-1 receptor): listed by Kirouac 2010